Organism: Clostridium nexile DSM 1787
Source: RegPrecise 3
Regulator type: Transcription factor
Regulation mode: repressor
Size: 4 genes in 2 operons
Method: comparative genomics reconstruction; positions are relative to the first gene's start codon

Regulated operons:
- nrdD2-COG0345. Sites: TAACAATATATAGGAA at -122 (score 4.3); ACACAATATATGGTTT at -91 (score 4.9). Genes: nrdD2 (CLONEX_02838): Oxygen-sensitive ribonucleoside-triphosphate reductase (EC 1.17.4.2); COG0345 (CLONEX_02839): Pyrroline-5-carboxylate reductase (EC 1.5.1.2).
- nrdE-nrdF. Sites: CAACTATATATTGTGG at -60 (score 5.1); ATACTATAAATAGTAA at -28 (score 5). Genes: nrdE (CLONEX_03145): Ribonucleotide reductase of class Ib (aerobic), alpha subunit (EC 1.17.4.1); nrdF (CLONEX_03144): Ribonucleotide reductase of class Ib (aerobic), beta subunit (EC 1.17.4.1).

Regulon: NrdR regulon
Biological process: Deoxyribonucleotide biosynthesis
Effector: Deoxyribonucleotides
Regulator family: NrdR
Regulator locus tag: CLONEX_03933
Regulog: NrdR - Clostridia-3
